Reaction: Antibiotic G-418 + FAD <=> 6'-Oxo-G418 + FADH2
KEGG reaction R11296

## Equation
Antibiotic G-418 + FAD <=> 6'-Oxo-G418 + FADH2

## Compounds
FAD (C00016, C27H33N9O15P2)
FADH2 (C01352, C27H35N9O15P2)
Antibiotic G-418 (C17703, C20H40N4O10)
6'-Oxo-G418 (C21268, C20H38N4O10)

## Substrate-product pairs
Antibiotic G-418 / 6'-Oxo-G418 (RC00139)

## Pathways
Neomycin, kanamycin and gentamicin biosynthesis (map00524)
Biosynthesis of secondary metabolites (map01110)

## Orthologs
gentamicin-X2/G418 6'-oxidase (genQ, gacJ, K20595)
